Reaction: H2O + N-Acetyl-L-phenylalanine <-> L-Phenylalanine + Acetate (SABIO-RK)

Lactococcus lactis subsp. cremoris: aminoacylase (EC 3.5.1.14), Q9AH13. Source: Purification and characterisation of a lactococcal aminoacylase (PMID 12682714).
  H2O + N-Acetyl-L-phenylalanine => L-Phenylalanine + Acetate; rate law Michaelis-Menten; recombinant; pH 7, 30 °C; Km(N-Acetyl-L-phenylalanine) 0.0017 ± 0.0001 M, Vmax 0.005955 ± 0.0003233 mol s^-1 g^-1, concentration(unknown compound) 0.02 mg/ml, concentration(N-Acetyl-L-phenylalanine) 0.001 to 0.04 M
  N-Acetyl-L-phenylalanine + H2O => L-Phenylalanine + Acetate; rate law Michaelis-Menten; recombinant; pH 7, 30 °C; concentration(N-Acetyl-L-phenylalanine) 0.001 to 0.04 M, Vmax 0.005152 ± 0.0004267 mol s^-1 g^-1, concentration(unknown compound) 0.02 mg/ml, Km(N-Acetyl-L-phenylalanine) 0.0027 ± 0.0003 M